Automatic matches of the figure's words to Homo sapiens gene names (unchecked): CRX, ARR3, RHO
Automatic matches of the figure's words to Mus musculus gene names (unchecked): Crx, Arr3, Rho

Caption: Pathway model based on vision related TMT-associated gene expression changes indicating a possible mechanism for TMT elicited neurobehavioral changes. Overarching regulation by the cone-rod homeobox protein (CRX) in this scenario might account for the observed abnormal photomotor response of TMT exposed zebrafish larvae.
Paper: Trimethyltin Chloride (TMT) Neurobehavioral Toxicity in Embryonic Zebrafish. Jiangfei Chen, et al. Neurotoxicol Teratol. ;33(6):721-726. PMC3225503, F6
Pathway figure: Pathway model based on vision related TMT-associated gene expression changes indicating a possible mechanism for TMT elicited neurobehavioral changes
